Organism: Homo sapiens

Regulation collected from pathway and interaction resources:
APH1A (Gamma-secretase subunit APH-1A) activates [this gene product] [BioGRID, HPRD, SIGNOR, SPIKE, Wang; PMID 12740439, 15322109, 12522139, 16189514]
APH1B (Gamma-secretase subunit APH-1B) activates [this gene product] [SIGNOR, Wang; PMID 12522139]
CREB1 (Cyclic AMP-responsive element-binding protein 1) induces transcription of [this gene product] [ExTRI, NTNU.Curated, TFactS, DoRothEA confidence D; PMID 16449647]
Small molecules without a cited paper, each acts on [this gene product]: 121513889 [CancerDrugsDB]
Binding partners, no direction known: KAT5 [Cui2007, Wang]; NCSTN [HINT, HPRD, IntAct, SPIKE, Wang; PMID 15322109, 16641999, 18201567, 26280335, 26623517, 30598546, 30630874, 33373587, 36272978, 37759382, 38349793, 12198112, 17145710]; PSEN2 [HINT, HPRD, SPIKE, Wang; PMID 36272978, 12198112, 12639958, 16189514]; TMED10 [HPRD, SPIKE; PMID 16641999, 17145710]

Intercellular roles and location: intracellular, peripheral, plasma membrane, transmembrane
NetPath pathways: Notch
SignaLink pathways: Notch

Target: PSENEN
Identifier: Q9NZ42
Protein name: Gamma-secretase subunit PEN-2